# PCSK6
Organism: Homo sapiens
Identifier: P29122
Protein name: Proprotein convertase subtilisin/kexin type 6

Regulation collected from pathway and interaction resources:
1. PCSK6 (Proprotein convertase subtilisin/kexin type 6) acts on PCSK6 [HPRD, HPRD-phos; PMID 9738469]
2. ASCL1 (Achaete-scute homolog 1) represses transcription of PCSK6 [DoRothEA-A, GEREDB, GOA, HTRI, HTRIdb, Pavlidis2021, ReMap, TRRUST, DoRothEA confidence A; PMID 11736660]
3. ATOH1 (Transcription factor ATOH1) induces transcription of PCSK6 [ExTRI, NTNU.Curated; PMID 11736660]
4. CTNNB1 (Catenin beta-1) induces transcription of PCSK6 [TFactS; PMID 12782598]
5. E2F1 (Transcription factor E2F1) induces transcription of PCSK6 [ExTRI, GEREDB, NTNU.Curated, Pavlidis2021, TFactS, TRRUST, DoRothEA confidence A; PMID 17825503]
6. E2F2 (Transcription factor E2F2) induces transcription of PCSK6 [ExTRI, GEREDB, NTNU.Curated, TFactS, DoRothEA confidence D; PMID 17825503]
7. FOXP3 (Forkhead box protein P3) regulates transcription of PCSK6 [HTRIdb; PMID 20554955]
8. NEUROG1 (Neurogenin-1) induces transcription of PCSK6 [ExTRI, NTNU.Curated; PMID 11736660]
9. Transcription factors without a cited paper, each regulates transcription of PCSK6: ETS1 [PAZAR, RegNetwork, TRED, DoRothEA confidence A]; ETV4 [ReMap, RegNetwork, TRED, DoRothEA confidence B]
10. Cleavage at Arg149 by PCSK6 [HPRD; PMID 9738469]

Intercellular roles and location: ecm, ecm regulator, intracellular, ligand regulator, receptor, secreted